Betaine biosynthesis via choline pathway in Acinetobacter baumannii (strain AB307-0294)

Class: Amine and polyamine biosynthesis

Sub-pathway: betaine aldehyde from choline (cytochrome c reductase route)
Step 1 of 1: Oxygen-dependent choline dehydrogenase, gene betA (ABBFA_002684), UniProt B7GYG5, EC 1.1.99.1, 1.2.1.8
  choline + A = betaine aldehyde + AH2 [RHEA:17433]
  betaine aldehyde + NAD(+) + H2O = glycine betaine + NADH + 2 H(+) [RHEA:15305]
  Cofactors: FAD
  Function: Involved in the biosynthesis of the osmoprotectant glycine betaine. Catalyzes the oxidation of choline to betaine aldehyde and betaine aldehyde to glycine betaine at the same rate.
  Evidence for the pathway: by sequence model

Sub-pathway: betaine from betaine aldehyde
Step 1 of 1: Betaine aldehyde dehydrogenase, gene betB (ABBFA_002683), UniProt B7GYG4, EC 1.2.1.8
  betaine aldehyde + NAD(+) + H2O => glycine betaine + NADH + 2 H(+) [RHEA:15305]
  Cofactors: K(+)
  Evidence for the pathway: by sequence model
